Curated chemical-gene interactions, Comparative Toxicogenomics Database
Organism: organism not stated

The compound results in decreased activity of protein:
- AURKA (PMID 21128645)

Compound: MLN8054 (MeSH C518940)
